NAD(+) biosynthesis in Methanococcus maripaludis (strain C5 / ATCC BAA-1333)

Class: Cofactor biosynthesis

Sub-pathway: NAD(+) from nicotinamide D-ribonucleotide
Step 1 of 1: Nicotinamide-nucleotide adenylyltransferase, gene MmarC5_1831, UniProt A4G0Z4, EC 2.7.7.1
  beta-nicotinamide D-ribonucleotide + ATP + H(+) = diphosphate + NAD(+) [RHEA:21360]
  Location: Cytoplasm
  Evidence for the pathway: by sequence model

Sub-pathway: iminoaspartate from L-aspartate (dehydrogenase route)
Step 1 of 1: L-aspartate dehydrogenase, gene nadX (MmarC5_0845), UniProt A4FY69, EC 1.4.1.21
  L-aspartate + NADP(+) + H2O = oxaloacetate + NH4(+) + NADPH + H(+) [RHEA:11784]
  L-aspartate + NAD(+) + H2O = oxaloacetate + NH4(+) + NADH + H(+) [RHEA:11788]
  Function: Specifically catalyzes the NAD or NADP-dependent dehydrogenation of L-aspartate to iminoaspartate.
  Evidence for the pathway: by sequence model
